TSPY-like 2
KEGG ortholog K11285
Symbol: TSPYL2, CINAP, DENTT

Functional classification:
- KEGG Orthology (KO) > Brite Hierarchies > Protein families: genetic information processing > Chromosome and associated proteins
- Chromosome and associated proteins > Eukaryotic type > Nucleosome assembly factors > Histone chaperones > NAPs (Nucleosome assembly proteins)

Genes in model organisms:
- Homo sapiens (human): TSPYL2
- Mus musculus (house mouse): Tspyl2
- Rattus norvegicus (rat): Tspyl2
- Danio rerio (zebrafish): tspy

References:
- Tu Y et al. Antiproliferative autoantigen CDA1 transcriptionally up-regulates p21(Waf1/Cip1) by activating p53 and MEK/ERK1/2 MAPK pathways. J Biol Chem 282:11722-31 (2007) doi:10.1074/jbc.M609623200
